Reactions and enzymes of one metabolic pathway
- biliverdin reductase (EC 1.3.1.24) [Homo sapiens BLVRA; Mus musculus Blvra]: bilirubin + NADP+ = biliverdin + NADPH + H+
   note: NAD+ (see R02391); natural substrates
   ids: KEGG R02393; MetaCyc BILIVERDIN-REDUCTASE-RXN; SABIO-RK 2334; BRENDA BR40361,BS396611
- biliverdin reductase (EC 1.3.1.24) [Homo sapiens BLVRA; Mus musculus Blvra]: bilirubin + NAD+ = biliverdin + NADH + H+
   note: NADP+ (see R02393); natural substrates
   ids: KEGG R02391; MetaCyc BILIVERDIN-REDUCTASE-RXN_WOP; SABIO-RK 2333; BRENDA BR40361_WOP,BS396611_WOP
- heme oxygenase (biliverdin-producing) (EC 1.14.14.18) [Homo sapiens HMOX1, HMOX2; Mus musculus Hmox1, Hmox2; Arabidopsis thaliana HO1, HO3, HO4; Bacillus subtilis subsp. subtilis str. 168 hmoA, hmoB]: protoheme + dioxygen + reduced [NADPH-hemoprotein reductase] + H+ = (Z,Z)-biliverdin-IX alpha + Fe2+ + carbon monoxide + oxidized [NADPH-hemoprotein reductase] + H2O
   note: natural substrates, generic, protein
   ids: MetaCyc HEME-OXYGENASE-DECYCLIZING-RXN
- glucuronosyltransferase (EC 2.4.1.17) [Homo sapiens UGT1A10, UGT1A1, UGT1A3, UGT1A4, UGT1A5, UGT1A6, UGT1A7, UGT1A8, UGT1A9, UGT2A1, UGT2A2, UGT2A3; Mus musculus Ugt1a1, Ugt1a2, Ugt1a6, Ugt1a7, Ugt1a9, Ugt2a1, Ugt2a2, Ugt2a3, Ugt2b17; Arabidopsis thaliana IPUT1]: UDP-alpha-D-glucuronate + (Z,Z)-bilirubin-IX alpha = C8-beta-glucuronosyl-bilirubin-IX alpha + UDP
   note: natural substrates
   ids: MetaCyc RXN-19358
- glucuronosyltransferase (EC 2.4.1.17) [Homo sapiens UGT1A10, UGT1A1, UGT1A3, UGT1A4, UGT1A5, UGT1A6, UGT1A7, UGT1A8, UGT1A9, UGT2A1, UGT2A2, UGT2A3; Mus musculus Ugt1a1, Ugt1a2, Ugt1a6, Ugt1a7, Ugt1a9, Ugt2a1, Ugt2a2, Ugt2a3, Ugt2b17; Arabidopsis thaliana IPUT1]: UDP-alpha-D-glucuronate + (Z,Z)-bilirubin-IX alpha = C12-beta-glucuronosyl-bilirubin-IX alpha + UDP
   note: natural substrates
   ids: MetaCyc RXN-19359
- glucuronosyltransferase (EC 2.4.1.17) [Homo sapiens UGT1A10, UGT1A1, UGT1A3, UGT1A4, UGT1A5, UGT1A6, UGT1A7, UGT1A8, UGT1A9, UGT2A1, UGT2A2, UGT2A3; Mus musculus Ugt1a1, Ugt1a2, Ugt1a6, Ugt1a7, Ugt1a9, Ugt2a1, Ugt2a2, Ugt2a3, Ugt2b17; Arabidopsis thaliana IPUT1]: UDP-alpha-D-glucuronate + C8-beta-glucuronosyl-bilirubin-IX alpha = UDP + bis(beta-glucosyluronate)bilirubin-IX alpha
   note: natural substrates
   ids: MetaCyc RXN-19360
- glucuronosyltransferase (EC 2.4.1.17) [Homo sapiens UGT1A10, UGT1A1, UGT1A3, UGT1A4, UGT1A5, UGT1A6, UGT1A7, UGT1A8, UGT1A9, UGT2A1, UGT2A2, UGT2A3; Mus musculus Ugt1a1, Ugt1a2, Ugt1a6, Ugt1a7, Ugt1a9, Ugt2a1, Ugt2a2, Ugt2a3, Ugt2b17; Arabidopsis thaliana IPUT1]: UDP-alpha-D-glucuronate + C12-beta-glucuronosyl-bilirubin-IX alpha = UDP + bis(beta-glucosyluronate)bilirubin-IX alpha
   note: natural substrates
   ids: MetaCyc RXN-19361
Gene names in square brackets are Swiss-Prot proteins with that EC number.

Pathway: heme degradation I (MetaCyc pathway; reactions matched in BKMS-react)